iCstr1115FB23 (BioModels MODEL2304270002): Valine, leucine and isoleucine biosynthesis
Organism: Corynebacterium striatum
15 reactions and 12 genes.

1. Dihydroxy-acid dehydratase (2,3-dihydroxy-3-methylbutanoate), EC 4.2.1.9
   (R)-2,3-Dihydroxy-3-methylbutanoate → 3-Methyl-2-oxobutanoate + H2O  (default)
   Genes: ilvD

2. 2-isopropylmalate synthase, EC 2.3.3.13
   3-Methyl-2-oxobutanoate + Acetyl-CoA + H2O → 3-Carboxy-3-hydroxy-4-methylpentanoate + Coenzyme A + H+  (default)
   Genes: leuA

3. 2-isopropylmalate hydratase, EC 4.2.1.33
   2-Isopropylmaleate + H2O ⇌ 3-Carboxy-3-hydroxy-4-methylpentanoate  (default)
   Genes: leuD and leuC

4. Valine transaminase, EC 2.6.1.42, 2.6.1.6
   2-Oxoglutarate + L-Valine ⇌ 3-Methyl-2-oxobutanoate + L-Glutamate  (default)
   Genes: I6I72_RS11490

5. Valine-pyruvate aminotransferase, EC 2.6.1.66
   3-Methyl-2-oxobutanoate + L-Alanine ⇌ Pyruvate + L-Valine  (default)
   Genes: pdxR

6. 2-aceto-2-hydroxybutanoate synthase, EC 2.2.1.6
   2-Oxobutanoate + H+ + Pyruvate → (S)-2-Aceto-2-hydroxybutanoate + CO2  (default)
   Genes: ilvN or I6I72_RS01165 or I6I72_RS03535

7. Acetolactate synthase, EC 2.2.1.6
   H+ + 2 Pyruvate → (S)-2-Acetolactate + CO2  (default)
   Genes: I6I72_RS03535 or (ilvN and I6I72_RS01165)

8. Isoleucine transaminase, EC 2.6.1.42
   2-Oxoglutarate + L-Isoleucine ⇌ (S)-3-Methyl-2-oxopentanoate + L-Glutamate  (default)
   Genes: I6I72_RS11490

9. Leucine transaminase, EC 2.6.1.42, 2.6.1.6, 2.6.1.67
   2-Oxoglutarate + L-Leucine ⇌ 4-Methyl-2-oxopentanoate + L-Glutamate  (default)
   Genes: I6I72_RS11490

10. Leucine transaminase (irreversible), EC 2.6.1.42, 2.6.1.6, 2.6.1.67
   4-Methyl-2-oxopentanoate + L-Glutamate → 2-Oxoglutarate + L-Leucine  (default)

11. Dihydroxy-acid dehydratase (2,3-dihydroxy-3-methylpentanoate), EC 4.2.1.9
   (R)-2,3-Dihydroxy-3-methylpentanoate → (S)-3-Methyl-2-oxopentanoate + H2O  (default)
   Genes: ilvD

12. 3-isopropylmalate dehydrogenase, EC 1.1.1.85
   3-Carboxy-2-hydroxy-4-methylpentanoate + Nicotinamide adenine dinucleotide → 3-Carboxy-4-methyl-2-oxopentanoate + H+ + Nicotinamide adenine dinucleotide - reduced  (default)
   Genes: I6I72_RS01065

13. 2-Oxo-4-methyl-3-carboxypentanoate decarboxylation, EC 1.1.1.85
   3-Carboxy-4-methyl-2-oxopentanoate + H+ → 4-Methyl-2-oxopentanoate + CO2  (default)
   Genes: none (spontaneous)

14. 3-isopropylmalate dehydratase, EC 4.2.1.33
   3-Carboxy-2-hydroxy-4-methylpentanoate ⇌ 2-Isopropylmaleate + H2O  (default)
   Genes: leuD and leuC

15. L-threonine deaminase, EC 4.3.1.19
   L-Threonine → 2-Oxobutanoate + Ammonium  (default)
   Genes: ilvA or I6I72_RS12660